ModelSEED model template for microbial. Each reaction is followed by the functional roles that bring it into a model.

2 NADH + O2 + 2 H+ + diacylglyceryl-N,N,N-trimethylhomoserine (18:2(9Z,12Z)/18:3(5Z,9Z,12Z)) => 2 H2O + 2 NAD + diacylglyceryl-N,N,N-trimethylhomoserine (18:2(9Z,12Z)/18:4(5Z,9Z,12Z,15Z)) (rxn34948; gapfilling)
2 NADH + O2 + 2 H+ + diacylglyceryl-N,N,N-trimethylhomoserine (18:2(9Z,12Z)/18:1(11Z)) => 2 H2O + 2 NAD + diacylglyceryl-N,N,N-trimethylhomoserine (18:3(9Z,12Z,15Z)/18:1(11Z)) (rxn34949; gapfilling)
2 NADH + O2 + 2 H+ + diacylglyceryl-N,N,N-trimethylhomoserine (18:2(9Z,12Z)/18:1(9Z)) => 2 H2O + 2 NAD + diacylglyceryl-N,N,N-trimethylhomoserine (18:3(9Z,12Z,15Z)/18:1(9Z)) (rxn34950; gapfilling)
2 NADH + O2 + 2 H+ + diacylglyceryl-N,N,N-trimethylhomoserine (18:2(9Z,12Z)/18:3(5Z,9Z,12Z)) => 2 H2O + 2 NAD + diacylglyceryl-N,N,N-trimethylhomoserine (18:3(9Z,12Z,15Z)/18:3(5Z,9Z,12Z)) (rxn34951; gapfilling)
2 NADH + O2 + 2 H+ + diacylglyceryl-N,N,N-trimethylhomoserine (18:2(9Z,12Z)/18:4(5Z,9Z,12Z,15Z)) => 2 H2O + 2 NAD + diacylglyceryl-N,N,N-trimethylhomoserine (18:3(9Z,12Z,15Z)/18:4(5Z,9Z,12Z,15Z)) (rxn34952; gapfilling)
2 NADH + O2 + 2 H+ + diacylglyceryl-N,N,N-trimethylhomoserine (18:3(9Z,12Z,15Z)/18:3(5Z,9Z,12Z)) => 2 H2O + 2 NAD + diacylglyceryl-N,N,N-trimethylhomoserine (18:3(9Z,12Z,15Z)/18:4(5Z,9Z,12Z,15Z)) (rxn34953; gapfilling)
ATP + CoA + octadecenoate (18:1(9Z)) => PPi + AMP + Oleoyl-CoA (rxn34955; gapfilling)
PPi + AMP + (11Z)-octadecenoyl-coa => ATP + CoA + octadecenoate (rxn34956; gapfilling)
Glycerol-3-phosphate + octadecanoyl-CoA => CoA + 1-octadecanoyl-sn-glycerol 3-phosphate (rxn34958; gapfilling)
H+ + Glycerol-3-phosphate + Stearoyl-[acyl-carrier protein] => ACP + 1-octadecanoyl-sn-glycerol 3-phosphate (rxn34959; gapfilling)
Glycerol-3-phosphate + (11Z)-octadecenoyl-coa => CoA + 1-octadec-11-enoyl-sn-glycerol 3-phosphate (rxn34960; gapfilling)
CoA + 1-octadec-9-enoyl-sn-glycerol 3-phosphate => Glycerol-3-phosphate + Oleoyl-CoA (rxn34961; gapfilling)
Glycerol-3-phosphate + cis-octadec-9-enoyl-[acyl-carrier protein] ((9Z)-n-C18:1) <=> ACP + 1-octadec-9-enoyl-sn-glycerol 3-phosphate (rxn34962; gapfilling)
2 H+ + Glycerol-3-phosphate + cis-octadec-11-enoyl-[acyl-carrier protein] <=> ACP + 1-octadec-11-enoyl-sn-glycerol 3-phosphate (rxn34963; gapfilling)
H2O + 1-monoacylglycerol (16:0) => H+ + Glycerol + Palmitate (rxn34964; gapfilling)
H2O + 1-monoacylglycerol (18:0) => H+ + Glycerol + ocdca (rxn34965; gapfilling)
H2O + 1-monoacylglycerol (18:1(11Z)) => H+ + Glycerol + octadecenoate (rxn34966; gapfilling)
H2O + 1-monoacylglycerol (18:1(9Z)) => H+ + Glycerol + octadecenoate (18:1(9Z)) (rxn34967; gapfilling)
4 NADPH + O2 + Oxidizedferredoxin + Monogalactosyldiacylglycerol (1-(9Z)-octadecenoyl,2-(7Z,10Z,13Z)-hexadecatrienoyl, 18:1(9Z)/16:3(7Z,10Z,13Z)) => 2 H2O + 4 NADP + Reducedferredoxin + Monogalactosyldiacylglycerol (1-(9Z)-octadecenoyl,2-(4Z,7Z,10Z,13Z)-hexadecatetraenoyl, 18:1(9Z)/16:4(4Z,7Z,10Z,13Z)) (rxn34968; gapfilling)
4 NADPH + O2 + Oxidizedferredoxin + Monogalactosyldiacylglycerol (1-(9Z,12Z)-octadecadienoyl,2-(7Z,10Z)-hexadecadienoyl, 18:2(9Z,12Z)/16:2(7Z,10Z)) => 2 H2O + 4 NADP + Reducedferredoxin + Monogalactosyldiacylglycerol (1-(9Z,12Z)-octadecadienoyl,2-(4Z,7Z,10Z)-hexadecatrienoyl, 18:2(9Z,12Z)/16:3(4Z,7Z,10Z)) (rxn34969; gapfilling)
4 NADPH + O2 + Oxidizedferredoxin + Monogalactosyldiacylglycerol (1-(9Z,12Z)-octadecadienoyl,2-(7Z,10Z,13Z)-hexadecatrienoyl, 18:2(9Z,12Z)/16:3(7Z,10Z,13Z)) => 2 H2O + 4 NADP + Reducedferredoxin + Monogalactosyldiacylglycerol (1-(9Z,12Z)-octadecadienoyl,2-(4Z,7Z,10Z,13Z)-hexadecatetraenoyl, 18:2(9Z,12Z)/16:4(4Z,7Z,10Z,13Z)) (rxn34970; gapfilling)
4 NADPH + O2 + Oxidizedferredoxin + Monogalactosyldiacylglycerol (1-(9Z,12Z,15Z)-octadecatrienoyl,2-(7Z,10Z)-hexadecadienoyl, 18:3(9Z,12Z,15Z)/16:2(7Z,10Z)) => 2 H2O + 4 NADP + Reducedferredoxin + Monogalactosyldiacylglycerol (1-(9Z,12Z,15Z)-octadecatrienoyl,2-(4Z,7Z,10Z)-hexadecatrienoyl, 18:3(9Z,12Z,15Z)/16:3(4Z,7Z,10Z)) (rxn34971; gapfilling)
4 NADPH + O2 + Oxidizedferredoxin + Monogalactosyldiacylglycerol (1-(9Z,12Z,15Z)-octadecatrienoyl,2-(4Z,7Z,10Z)-hexadecatrienoyl, 18:3(9Z,12Z,15Z)/16:3(4Z,7Z,10Z)) => 2 H2O + 4 NADP + Reducedferredoxin + Monogalactosyldiacylglycerol (1-(9Z,12Z,15Z)-octadecatrienoyl,2-(4Z,7Z,10Z,13Z)-hexadecatetraenoyl, 18:3(9Z,12Z,15Z)/16:4(4Z,7Z,10Z,13Z)) (rxn34972; gapfilling)
4 NADPH + O2 + Oxidizedferredoxin + Monogalactosyldiacylglycerol (1-(9Z)-octadecenoyl,2-hexadecanoyl, 18:1(9Z)/16:0) => 2 H2O + 4 NADP + Reducedferredoxin + Monogalactosyldiacylglycerol (1-(9Z)-octadecenoyl,2-(7Z)-hexadecenoyl, 18:1(9Z)/16:1(7Z)) (rxn34973; gapfilling)
4 NADPH + O2 + Oxidizedferredoxin + Monogalactosyldiacylglycerol (1-(9Z,12Z)-octadecadienoyl,2-hexadecanoyl, 18:2(9Z,12Z)/16:0) => 2 H2O + 4 NADP + Reducedferredoxin + Monogalactosyldiacylglycerol (1-(9Z,12Z)-octadecadienoyl,2-(7Z)-hexadecenoyl, 18:2(9Z,12Z)/16:1(7Z)) (rxn34974; gapfilling)
UDP + H+ + Monogalactosyldiacylglycerol (1-(9Z)-octadecenoyl,2-hexadecanoyl, 18:1(9Z)/16:0) => UDP-galactose + 1,2-Diacyl-sn-glycerol (1-(9Z)-octadecenoyl,2-hexadecanoyl, 18:1(9Z)/16:0) (rxn34975; gapfilling)
UDP + H+ + Monogalactosyldiacylglycerol (1-(9Z)-octadecenoyl,2-(9Z)-hexadecenoyl, 18:1(9Z)/16:1(9Z)) => UDP-galactose + 1,2-Diacyl-sn-glycerol (1-(9Z)-octadecenoyl,2-(9Z)-hexadecenoyl, 18:1(9Z)/16:1(9Z)) (rxn34976; gapfilling)
4 NADPH + O2 + Oxidizedferredoxin + Monogalactosyldiacylglycerol (1-(9Z)-octadecenoyl,2-(7Z,10Z)-hexadecadienoyl, 18:1(9Z)/16:2(7Z,10Z)) => 2 H2O + 4 NADP + Reducedferredoxin + Monogalactosyldiacylglycerol (1-(9Z)-octadecenoyl,2-(7Z,10Z,13Z)-hexadecatrienoyl, 18:1(9Z)/16:3(7Z,10Z,13Z)) (rxn34977; gapfilling)
4 NADPH + O2 + Oxidizedferredoxin + Monogalactosyldiacylglycerol (1-(9Z,12Z)-octadecadienoyl,2-(7Z,10Z)-hexadecadienoyl, 18:2(9Z,12Z)/16:2(7Z,10Z)) => 2 H2O + 4 NADP + Reducedferredoxin + Monogalactosyldiacylglycerol (1-(9Z,12Z)-octadecadienoyl,2-(7Z,10Z,13Z)-hexadecatrienoyl, 18:2(9Z,12Z)/16:3(7Z,10Z,13Z)) (rxn34978; gapfilling)
4 NADPH + O2 + Oxidizedferredoxin + Monogalactosyldiacylglycerol (1-(9Z,12Z)-octadecadienoyl,2-(4Z,7Z,10Z)-hexadecatrienoyl, 18:2(9Z,12Z)/16:3(4Z,7Z,10Z)) => 2 H2O + 4 NADP + Reducedferredoxin + Monogalactosyldiacylglycerol (1-(9Z,12Z)-octadecadienoyl,2-(4Z,7Z,10Z,13Z)-hexadecatetraenoyl, 18:2(9Z,12Z)/16:4(4Z,7Z,10Z,13Z)) (rxn34979; gapfilling)
4 NADPH + O2 + Oxidizedferredoxin + Monogalactosyldiacylglycerol (1-(9Z,12Z)-octadecadienoyl,2-hexadecanoyl, 18:2(9Z,12Z)/16:0) => 2 H2O + 4 NADP + Reducedferredoxin + Monogalactosyldiacylglycerol (1-(9Z,12Z,15Z)-octadecatrienoyl,2-hexadecanoyl, 18:3(9Z,12Z,15Z)/16:0) (rxn34980; gapfilling)
4 NADPH + O2 + Oxidizedferredoxin + Monogalactosyldiacylglycerol (1-(9Z,12Z)-octadecadienoyl,2-(7Z,10Z)-hexadecadienoyl, 18:2(9Z,12Z)/16:2(7Z,10Z)) => 2 H2O + 4 NADP + Reducedferredoxin + Monogalactosyldiacylglycerol (1-(9Z,12Z,15Z)-octadecatrienoyl,2-(7Z,10Z)-hexadecadienoyl, 18:3(9Z,12Z,15Z)/16:2(7Z,10Z)) (rxn34981; gapfilling)
4 NADPH + O2 + Oxidizedferredoxin + Monogalactosyldiacylglycerol (1-(9Z,12Z)-octadecadienoyl,2-(4Z,7Z,10Z)-hexadecatrienoyl, 18:2(9Z,12Z)/16:3(4Z,7Z,10Z)) => 2 H2O + 4 NADP + Reducedferredoxin + Monogalactosyldiacylglycerol (1-(9Z,12Z,15Z)-octadecatrienoyl,2-(4Z,7Z,10Z)-hexadecatrienoyl, 18:3(9Z,12Z,15Z)/16:3(4Z,7Z,10Z)) (rxn34982; gapfilling)
4 NADPH + O2 + Oxidizedferredoxin + Monogalactosyldiacylglycerol (1-(9Z,12Z)-octadecadienoyl,2-(7Z,10Z,13Z)-hexadecatrienoyl, 18:2(9Z,12Z)/16:3(7Z,10Z,13Z)) => 2 H2O + 4 NADP + Reducedferredoxin + Monogalactosyldiacylglycerol (1-(9Z,12Z,15Z)-octadecatrienoyl,2-(7Z,10Z,13Z)-hexadecatrienoyl, 18:3(9Z,12Z,15Z)/16:3(7Z,10Z,13Z)) (rxn34983; gapfilling)
4 NADPH + O2 + Oxidizedferredoxin + Monogalactosyldiacylglycerol (1-(9Z,12Z,15Z)-octadecatrienoyl,2-(7Z,10Z)-hexadecadienoyl, 18:3(9Z,12Z,15Z)/16:2(7Z,10Z)) => 2 H2O + 4 NADP + Reducedferredoxin + Monogalactosyldiacylglycerol (1-(9Z,12Z,15Z)-octadecatrienoyl,2-(7Z,10Z,13Z)-hexadecatrienoyl, 18:3(9Z,12Z,15Z)/16:3(7Z,10Z,13Z)) (rxn34984; gapfilling)
4 NADPH + O2 + Oxidizedferredoxin + Monogalactosyldiacylglycerol (1-(9Z,12Z)-octadecadienoyl,2-(4Z,7Z,10Z,13Z)-hexadecatetraenoyl, 18:2(9Z,12Z)/16:4(4Z,7Z,10Z,13Z)) => 2 H2O + 4 NADP + Reducedferredoxin + Monogalactosyldiacylglycerol (1-(9Z,12Z,15Z)-octadecatrienoyl,2-(4Z,7Z,10Z,13Z)-hexadecatetraenoyl, 18:3(9Z,12Z,15Z)/16:4(4Z,7Z,10Z,13Z)) (rxn34985; gapfilling)
4 NADPH + O2 + Oxidizedferredoxin + Monogalactosyldiacylglycerol (1-(9Z,12Z,15Z)-octadecatrienoyl,2-(7Z,10Z,13Z)-hexadecatrienoyl, 18:3(9Z,12Z,15Z)/16:3(7Z,10Z,13Z)) => 2 H2O + 4 NADP + Reducedferredoxin + Monogalactosyldiacylglycerol (1-(9Z,12Z,15Z)-octadecatrienoyl,2-(4Z,7Z,10Z,13Z)-hexadecatetraenoyl, 18:3(9Z,12Z,15Z)/16:4(4Z,7Z,10Z,13Z)) (rxn34986; gapfilling)
4 NADPH + O2 + Oxidizedferredoxin + Monogalactosyldiacylglycerol (1-(9Z)-octadecenoyl,2-(7Z)-hexadecenoyl, 18:1(9Z)/16:1(7Z)) => 2 H2O + 4 NADP + Reducedferredoxin + Monogalactosyldiacylglycerol (1-(9Z)-octadecenoyl,2-(7Z,10Z)-hexadecadienoyl, 18:1(9Z)/16:2(7Z,10Z)) (rxn34987; gapfilling)
4 NADPH + O2 + Oxidizedferredoxin + Monogalactosyldiacylglycerol (1-(9Z)-octadecenoyl,2-hexadecanoyl, 18:1(9Z)/16:0) => 2 H2O + 4 NADP + Reducedferredoxin + Monogalactosyldiacylglycerol (1-(9Z,12Z)-octadecadienoyl,2-hexadecanoyl, 18:2(9Z,12Z)/16:0) (rxn34988; gapfilling)
4 NADPH + O2 + Oxidizedferredoxin + Monogalactosyldiacylglycerol (1-(9Z)-octadecenoyl,2-(7Z)-hexadecenoyl, 18:1(9Z)/16:1(7Z)) => 2 H2O + 4 NADP + Reducedferredoxin + Monogalactosyldiacylglycerol (1-(9Z,12Z)-octadecadienoyl,2-(7Z)-hexadecenoyl, 18:2(9Z,12Z)/16:1(7Z)) (rxn34989; gapfilling)
4 NADPH + O2 + Oxidizedferredoxin + Monogalactosyldiacylglycerol (1-(9Z)-octadecenoyl,2-(9Z)-hexadecenoyl, 18:1(9Z)/16:1(9Z)) => 2 H2O + 4 NADP + Reducedferredoxin + Monogalactosyldiacylglycerol (1-(9Z,12Z)-octadecadienoyl,2-(9Z)-hexadecenoyl, 18:2(9Z,12Z)/16:1(9Z)) (rxn34990; gapfilling)
4 NADPH + O2 + Oxidizedferredoxin + Monogalactosyldiacylglycerol (1-(9Z)-octadecenoyl,2-(7Z,10Z)-hexadecadienoyl, 18:1(9Z)/16:2(7Z,10Z)) => 2 H2O + 4 NADP + Reducedferredoxin + Monogalactosyldiacylglycerol (1-(9Z,12Z)-octadecadienoyl,2-(7Z,10Z)-hexadecadienoyl, 18:2(9Z,12Z)/16:2(7Z,10Z)) (rxn34991; gapfilling)
4 NADPH + O2 + Oxidizedferredoxin + Monogalactosyldiacylglycerol (1-(9Z,12Z)-octadecadienoyl,2-(7Z)-hexadecenoyl, 18:2(9Z,12Z)/16:1(7Z)) => 2 H2O + 4 NADP + Reducedferredoxin + Monogalactosyldiacylglycerol (1-(9Z,12Z)-octadecadienoyl,2-(7Z,10Z)-hexadecadienoyl, 18:2(9Z,12Z)/16:2(7Z,10Z)) (rxn34992; gapfilling)
4 NADPH + O2 + Oxidizedferredoxin + Monogalactosyldiacylglycerol (1-(9Z)-octadecenoyl,2-(7Z,10Z,13Z)-hexadecatrienoyl, 18:1(9Z)/16:3(7Z,10Z,13Z)) => 2 H2O + 4 NADP + Reducedferredoxin + Monogalactosyldiacylglycerol (1-(9Z,12Z)-octadecadienoyl,2-(7Z,10Z,13Z)-hexadecatrienoyl, 18:2(9Z,12Z)/16:3(7Z,10Z,13Z)) (rxn34993; gapfilling)
4 NADPH + O2 + Oxidizedferredoxin + Monogalactosyldiacylglycerol (1-(9Z)-octadecenoyl,2-(4Z,7Z,10Z,13Z)-hexadecatetraenoyl, 18:1(9Z)/16:4(4Z,7Z,10Z,13Z)) => 2 H2O + 4 NADP + Reducedferredoxin + Monogalactosyldiacylglycerol (1-(9Z,12Z)-octadecadienoyl,2-(4Z,7Z,10Z,13Z)-hexadecatetraenoyl, 18:2(9Z,12Z)/16:4(4Z,7Z,10Z,13Z)) (rxn34994; gapfilling)
H2O + 1-hexadecanoyl,2-(11Z)-octadecenoyl-sn-glycerol 3-phosphate => Phosphate + 1,2-Diacyl-sn-glycerol (1-hexadecanoyl,2-(11Z)-octadecenoyl, 16:0/18:1(11Z)) (rxn34995; gapfilling)
Phosphate + 1,2-Diacyl-sn-glycerol (1-hexadecanoyl,2-(9Z)-octadecenoyl, 16:0/18:1(9Z)) => H2O + 1-Hexadecanoyl-2-(9Z-octadecenoyl)-sn-glycero-3-phosphate (rxn34996; gapfilling)
H2O + 1-octadecanoyl,2-(9Z)-octadecenoyl-sn-glycerol 3-phosphate => Phosphate + 1,2-Diacyl-sn-glycerol (1-octadecanoyl,2-(9Z)-octadecenoyl, 18:0/18:1(9Z)) (rxn34999; gapfilling)
H2O + 1-(11Z)-octadecenoyl,2-(11Z)-octadecenoyl-sn-glycerol 3-phosphate => Phosphate + 1,2-Diacyl-sn-glycerol (1,2-di-(11Z)-octadecenoyl, 18:1(11Z)/18:1(11Z)) (rxn35001; gapfilling)
H2O + 1-(11Z)-octadecenoyl,2-hexadecanoyl-sn-glycerol 3-phosphate => Phosphate + 1,2-Diacyl-sn-glycerol (1-(11Z)-octadecenoyl,2-hexadecanoyl, 18:1(11Z)/16:0) (rxn35002; gapfilling)
H2O + 1-(11Z)-octadecenoyl,2-(9Z)-octadecenoyl-sn-glycerol 3-phosphate => Phosphate + 1,2-Diacyl-sn-glycerol (1-(11Z)-octadecenoyl,2-(9Z)-octadecenoyl, 18:1(11Z)/18:1(9Z)) (rxn35003; gapfilling)
H2O + 1-(9Z)-octadecenoyl,2-hexadecanoyl-sn-glycerol 3-phosphate => Phosphate + 1,2-Diacyl-sn-glycerol (1-(9Z)-octadecenoyl,2-hexadecanoyl, 18:1(9Z)/16:0) (rxn35005; gapfilling)
H2O + 1-(9Z)-octadecenoyl,2-(9Z)-hexadecenoyl-sn-glycerol 3-phosphate => Phosphate + 1,2-Diacyl-sn-glycerol (1-(9Z)-octadecenoyl,2-(9Z)-hexadecenoyl, 18:1(9Z)/16:1(9Z)) (rxn35006; gapfilling)
H2O + 1-(9Z)-octadecenoyl,2-(11Z)-octadecenoyl-sn-glycerol 3-phosphate => Phosphate + 1,2-Diacyl-sn-glycerol (1-(9Z)-octadecenoyl,2-(11Z)-octadecenoyl, 18:1(9Z)/18:1(11Z)) (rxn35007; gapfilling)
H2O + 1,2-di-(9Z)-octadecenoyl-sn-glycerol 3-phosphate => Phosphate + 1,2-Diacyl-sn-glycerol (1,2-di-(9Z)-octadecenoyl, 18:1(9Z)/18:1(9Z)) (rxn35009; gapfilling)
2 NADH + O2 + 2 H+ + phosphatidylethanolamine (18:0/18:2(9Z,12Z)) => 2 H2O + 2 NAD + phosphatidylethanolamine (18:0/18:3(5Z,9Z,12Z)) (rxn35011; gapfilling)
2 NADH + O2 + 2 H+ + phosphatidylethanolamine (18:1(11Z)/18:2(9Z,12Z)) => 2 H2O + 2 NAD + phosphatidylethanolamine (18:1(11Z)/18:3(5Z,9Z,12Z)) (rxn35012; gapfilling)
2 NADH + O2 + 2 H+ + phosphatidylethanolamine (18:1(9Z)/18:2(9Z,12Z)) => 2 H2O + 2 NAD + phosphatidylethanolamine (18:1(9Z)/18:3(5Z,9Z,12Z)) (rxn35013; gapfilling)
2 NADH + O2 + 2 H+ + phosphatidylethanolamine (18:0/18:1(9Z)) => 2 H2O + 2 NAD + phosphatidylethanolamine (18:0/18:2(9Z,12Z)) (rxn35014; gapfilling)
2 NADH + O2 + 2 H+ + phosphatidylethanolamine (18:0/18:3(5Z,9Z,12Z)) => 2 H2O + 2 NAD + phosphatidylethanolamine (18:0/18:4(5Z,9Z,12Z,15Z)) (rxn35015; gapfilling)
2 NADH + O2 + 2 H+ + phosphatidylethanolamine (18:1(11Z)/18:1(9Z)) => 2 H2O + 2 NAD + phosphatidylethanolamine (18:1(11Z)/18:2(9Z,12Z)) (rxn35016; gapfilling)
2 NADH + O2 + 2 H+ + phosphatidylethanolamine (18:1(11Z)/18:3(5Z,9Z,12Z)) => 2 H2O + 2 NAD + phosphatidylethanolamine (18:1(11Z)/18:4(5Z,9Z,12Z,15Z)) (rxn35017; gapfilling)
2 NADH + O2 + 2 H+ + phosphatidylethanolamine (18:1(9Z)/18:1(9Z)) => 2 H2O + 2 NAD + phosphatidylethanolamine (18:1(9Z)/18:2(9Z,12Z)) (rxn35018; gapfilling)
2 NADH + O2 + 2 H+ + phosphatidylethanolamine (18:1(9Z)/18:3(5Z,9Z,12Z)) => 2 H2O + 2 NAD + phosphatidylethanolamine (18:1(9Z)/18:4(5Z,9Z,12Z,15Z)) (rxn35019; gapfilling)
2 NADH + O2 + 2 H+ + phosphatidylethanolamine (18:1(9Z)/18:3(5Z,9Z,12Z)) => 2 H2O + 2 NAD + phosphatidylethanolamine (18:2(9Z,12Z)/18:3(5Z,9Z,12Z)) (rxn35020; gapfilling)
1,2-Diacyl-sn-glycerol (1-hexadecanoyl,2-(11Z)-octadecenoyl, 16:0/18:1(11Z)) + 1-(11Z)-octadecenoyl,2-hexadecanoyl-sn-glycerol 3-phosphate <=> 1-octadec-11-enoyl-sn-glycerol 3-phosphate + Triacylglycerol (16:0/18:1(11Z)/16:0) (rxn35021; gapfilling)
1,2-Diacyl-sn-glycerol (1-hexadecanoyl,2-(11Z)-octadecenoyl, 16:0/18:1(11Z)) + 1-(9Z)-octadecenoyl,2-hexadecanoyl-sn-glycerol 3-phosphate <=> 1-octadec-9-enoyl-sn-glycerol 3-phosphate + Triacylglycerol (16:0/18:1(11Z)/16:0) (rxn35022; gapfilling)
1,2-Diacyl-sn-glycerol (1-hexadecanoyl,2-(11Z)-octadecenoyl, 16:0/18:1(11Z)) + 1-hexadecanoyl,2-(11Z)-octadecenoyl-sn-glycerol 3-phosphate <=> 1-hexadecanoyl-sn-glycerol 3-phosphate + Triacylglycerol (16:0/18:1(11Z)/18:1(11Z)) (rxn35023; gapfilling)
1,2-Diacyl-sn-glycerol (1-hexadecanoyl,2-(11Z)-octadecenoyl, 16:0/18:1(11Z)) + 1-(11Z)-octadecenoyl,2-(11Z)-octadecenoyl-sn-glycerol 3-phosphate <=> 1-octadec-11-enoyl-sn-glycerol 3-phosphate + Triacylglycerol (16:0/18:1(11Z)/18:1(11Z)) (rxn35024; gapfilling)
1,2-Diacyl-sn-glycerol (1-hexadecanoyl,2-(11Z)-octadecenoyl, 16:0/18:1(11Z)) + 1-(9Z)-octadecenoyl,2-(11Z)-octadecenoyl-sn-glycerol 3-phosphate <=> 1-octadec-9-enoyl-sn-glycerol 3-phosphate + Triacylglycerol (16:0/18:1(11Z)/18:1(11Z)) (rxn35025; gapfilling)
1-hexadecanoyl-sn-glycerol 3-phosphate + Triacylglycerol (16:0/18:1(11Z)/18:1(9Z)) => 1-Hexadecanoyl-2-(9Z-octadecenoyl)-sn-glycero-3-phosphate + 1,2-Diacyl-sn-glycerol (1-hexadecanoyl,2-(11Z)-octadecenoyl, 16:0/18:1(11Z)) (rxn35026; gapfilling)
1,2-Diacyl-sn-glycerol (1-hexadecanoyl,2-(11Z)-octadecenoyl, 16:0/18:1(11Z)) + 1-octadecanoyl,2-(9Z)-octadecenoyl-sn-glycerol 3-phosphate => 1-octadecanoyl-sn-glycerol 3-phosphate + Triacylglycerol (16:0/18:1(11Z)/18:1(9Z)) (rxn35027; gapfilling)
1,2-Diacyl-sn-glycerol (1-hexadecanoyl,2-(11Z)-octadecenoyl, 16:0/18:1(11Z)) + 1-(11Z)-octadecenoyl,2-(9Z)-octadecenoyl-sn-glycerol 3-phosphate <=> 1-octadec-11-enoyl-sn-glycerol 3-phosphate + Triacylglycerol (16:0/18:1(11Z)/18:1(9Z)) (rxn35028; gapfilling)
1,2-Diacyl-sn-glycerol (1-hexadecanoyl,2-(11Z)-octadecenoyl, 16:0/18:1(11Z)) + 1,2-di-(9Z)-octadecenoyl-sn-glycerol 3-phosphate <=> 1-octadec-9-enoyl-sn-glycerol 3-phosphate + Triacylglycerol (16:0/18:1(11Z)/18:1(9Z)) (rxn35029; gapfilling)
1,2-Diacyl-sn-glycerol (1-hexadecanoyl,2-(9Z)-octadecenoyl, 16:0/18:1(9Z)) + 1-(11Z)-octadecenoyl,2-hexadecanoyl-sn-glycerol 3-phosphate <=> 1-octadec-11-enoyl-sn-glycerol 3-phosphate + Triacylglycerol (16:0/18:1(9Z)/16:0) (rxn35030; gapfilling)
1,2-Diacyl-sn-glycerol (1-hexadecanoyl,2-(9Z)-octadecenoyl, 16:0/18:1(9Z)) + 1-(9Z)-octadecenoyl,2-hexadecanoyl-sn-glycerol 3-phosphate <=> 1-octadec-9-enoyl-sn-glycerol 3-phosphate + Triacylglycerol (16:0/18:1(9Z)/16:0) (rxn35031; gapfilling)
1,2-Diacyl-sn-glycerol (1-hexadecanoyl,2-(9Z)-octadecenoyl, 16:0/18:1(9Z)) + 1-hexadecanoyl,2-(11Z)-octadecenoyl-sn-glycerol 3-phosphate <=> 1-hexadecanoyl-sn-glycerol 3-phosphate + Triacylglycerol (16:0/18:1(9Z)/18:1(11Z)) (rxn35032; gapfilling)
1,2-Diacyl-sn-glycerol (1-hexadecanoyl,2-(9Z)-octadecenoyl, 16:0/18:1(9Z)) + 1-(11Z)-octadecenoyl,2-(11Z)-octadecenoyl-sn-glycerol 3-phosphate <=> 1-octadec-11-enoyl-sn-glycerol 3-phosphate + Triacylglycerol (16:0/18:1(9Z)/18:1(11Z)) (rxn35033; gapfilling)
1,2-Diacyl-sn-glycerol (1-hexadecanoyl,2-(9Z)-octadecenoyl, 16:0/18:1(9Z)) + 1-(9Z)-octadecenoyl,2-(11Z)-octadecenoyl-sn-glycerol 3-phosphate <=> 1-octadec-9-enoyl-sn-glycerol 3-phosphate + Triacylglycerol (16:0/18:1(9Z)/18:1(11Z)) (rxn35034; gapfilling)
1-hexadecanoyl-sn-glycerol 3-phosphate + Triacylglycerol (16:0/18:1(9Z)/18:1(9Z)) => 1-Hexadecanoyl-2-(9Z-octadecenoyl)-sn-glycero-3-phosphate + 1,2-Diacyl-sn-glycerol (1-hexadecanoyl,2-(9Z)-octadecenoyl, 16:0/18:1(9Z)) (rxn35035; gapfilling)
1,2-Diacyl-sn-glycerol (1-hexadecanoyl,2-(9Z)-octadecenoyl, 16:0/18:1(9Z)) + 1-octadecanoyl,2-(9Z)-octadecenoyl-sn-glycerol 3-phosphate => 1-octadecanoyl-sn-glycerol 3-phosphate + Triacylglycerol (16:0/18:1(9Z)/18:1(9Z)) (rxn35036; gapfilling)
1,2-Diacyl-sn-glycerol (1-hexadecanoyl,2-(9Z)-octadecenoyl, 16:0/18:1(9Z)) + 1-(11Z)-octadecenoyl,2-(9Z)-octadecenoyl-sn-glycerol 3-phosphate <=> 1-octadec-11-enoyl-sn-glycerol 3-phosphate + Triacylglycerol (16:0/18:1(9Z)/18:1(9Z)) (rxn35037; gapfilling)
1,2-Diacyl-sn-glycerol (1-hexadecanoyl,2-(9Z)-octadecenoyl, 16:0/18:1(9Z)) + 1,2-di-(9Z)-octadecenoyl-sn-glycerol 3-phosphate <=> 1-octadec-9-enoyl-sn-glycerol 3-phosphate + Triacylglycerol (16:0/18:1(9Z)/18:1(9Z)) (rxn35038; gapfilling)
1,2-Diacyl-sn-glycerol (1-octadecanoyl,2-(9Z)-octadecenoyl, 18:0/18:1(9Z)) + 1-(11Z)-octadecenoyl,2-hexadecanoyl-sn-glycerol 3-phosphate <=> 1-octadec-11-enoyl-sn-glycerol 3-phosphate + Triacylglycerol (18:0/18:1(9Z)/16:0) (rxn35039; gapfilling)
1,2-Diacyl-sn-glycerol (1-octadecanoyl,2-(9Z)-octadecenoyl, 18:0/18:1(9Z)) + 1-(9Z)-octadecenoyl,2-hexadecanoyl-sn-glycerol 3-phosphate <=> 1-octadec-9-enoyl-sn-glycerol 3-phosphate + Triacylglycerol (18:0/18:1(9Z)/16:0) (rxn35040; gapfilling)
1,2-Diacyl-sn-glycerol (1-octadecanoyl,2-(9Z)-octadecenoyl, 18:0/18:1(9Z)) + 1-hexadecanoyl,2-(11Z)-octadecenoyl-sn-glycerol 3-phosphate <=> 1-hexadecanoyl-sn-glycerol 3-phosphate + Triacylglycerol (18:0/18:1(9Z)/18:1(11Z)) (rxn35041; gapfilling)
1,2-Diacyl-sn-glycerol (1-octadecanoyl,2-(9Z)-octadecenoyl, 18:0/18:1(9Z)) + 1-(11Z)-octadecenoyl,2-(11Z)-octadecenoyl-sn-glycerol 3-phosphate <=> 1-octadec-11-enoyl-sn-glycerol 3-phosphate + Triacylglycerol (18:0/18:1(9Z)/18:1(11Z)) (rxn35042; gapfilling)
1,2-Diacyl-sn-glycerol (1-octadecanoyl,2-(9Z)-octadecenoyl, 18:0/18:1(9Z)) + 1-(9Z)-octadecenoyl,2-(11Z)-octadecenoyl-sn-glycerol 3-phosphate <=> 1-octadec-9-enoyl-sn-glycerol 3-phosphate + Triacylglycerol (18:0/18:1(9Z)/18:1(11Z)) (rxn35043; gapfilling)
1-hexadecanoyl-sn-glycerol 3-phosphate + Triacylglycerol (18:0/18:1(9Z)/18:1(9Z)) => 1-Hexadecanoyl-2-(9Z-octadecenoyl)-sn-glycero-3-phosphate + 1,2-Diacyl-sn-glycerol (1-octadecanoyl,2-(9Z)-octadecenoyl, 18:0/18:1(9Z)) (rxn35044; gapfilling)
1,2-Diacyl-sn-glycerol (1-octadecanoyl,2-(9Z)-octadecenoyl, 18:0/18:1(9Z)) + 1-octadecanoyl,2-(9Z)-octadecenoyl-sn-glycerol 3-phosphate => 1-octadecanoyl-sn-glycerol 3-phosphate + Triacylglycerol (18:0/18:1(9Z)/18:1(9Z)) (rxn35045; gapfilling)
1,2-Diacyl-sn-glycerol (1-octadecanoyl,2-(9Z)-octadecenoyl, 18:0/18:1(9Z)) + 1-(11Z)-octadecenoyl,2-(9Z)-octadecenoyl-sn-glycerol 3-phosphate <=> 1-octadec-11-enoyl-sn-glycerol 3-phosphate + Triacylglycerol (18:0/18:1(9Z)/18:1(9Z)) (rxn35046; gapfilling)
1,2-Diacyl-sn-glycerol (1-octadecanoyl,2-(9Z)-octadecenoyl, 18:0/18:1(9Z)) + 1,2-di-(9Z)-octadecenoyl-sn-glycerol 3-phosphate <=> 1-octadec-9-enoyl-sn-glycerol 3-phosphate + Triacylglycerol (18:0/18:1(9Z)/18:1(9Z)) (rxn35047; gapfilling)
1,2-Diacyl-sn-glycerol (1,2-di-(11Z)-octadecenoyl, 18:1(11Z)/18:1(11Z)) + 1-(11Z)-octadecenoyl,2-hexadecanoyl-sn-glycerol 3-phosphate <=> 1-octadec-11-enoyl-sn-glycerol 3-phosphate + Triacylglycerol (18:1(11Z)/18:1(11Z)/16:0) (rxn35048; gapfilling)
1,2-Diacyl-sn-glycerol (1,2-di-(11Z)-octadecenoyl, 18:1(11Z)/18:1(11Z)) + 1-(9Z)-octadecenoyl,2-hexadecanoyl-sn-glycerol 3-phosphate <=> 1-octadec-9-enoyl-sn-glycerol 3-phosphate + Triacylglycerol (18:1(11Z)/18:1(11Z)/16:0) (rxn35049; gapfilling)
1,2-Diacyl-sn-glycerol (1,2-di-(11Z)-octadecenoyl, 18:1(11Z)/18:1(11Z)) + 1-hexadecanoyl,2-(11Z)-octadecenoyl-sn-glycerol 3-phosphate <=> 1-hexadecanoyl-sn-glycerol 3-phosphate + Triacylglycerol (18:1(11Z)/18:1(11Z)/18:1(11Z)) (rxn35050; gapfilling)
1,2-Diacyl-sn-glycerol (1,2-di-(11Z)-octadecenoyl, 18:1(11Z)/18:1(11Z)) + 1-(11Z)-octadecenoyl,2-(11Z)-octadecenoyl-sn-glycerol 3-phosphate <=> 1-octadec-11-enoyl-sn-glycerol 3-phosphate + Triacylglycerol (18:1(11Z)/18:1(11Z)/18:1(11Z)) (rxn35051; gapfilling)
1,2-Diacyl-sn-glycerol (1,2-di-(11Z)-octadecenoyl, 18:1(11Z)/18:1(11Z)) + 1-(9Z)-octadecenoyl,2-(11Z)-octadecenoyl-sn-glycerol 3-phosphate <=> 1-octadec-9-enoyl-sn-glycerol 3-phosphate + Triacylglycerol (18:1(11Z)/18:1(11Z)/18:1(11Z)) (rxn35052; gapfilling)
1-hexadecanoyl-sn-glycerol 3-phosphate + Triacylglycerol (18:1(11Z)/18:1(11Z)/18:1(9Z)) => 1-Hexadecanoyl-2-(9Z-octadecenoyl)-sn-glycero-3-phosphate + 1,2-Diacyl-sn-glycerol (1,2-di-(11Z)-octadecenoyl, 18:1(11Z)/18:1(11Z)) (rxn35053; gapfilling)
1,2-Diacyl-sn-glycerol (1,2-di-(11Z)-octadecenoyl, 18:1(11Z)/18:1(11Z)) + 1-octadecanoyl,2-(9Z)-octadecenoyl-sn-glycerol 3-phosphate => 1-octadecanoyl-sn-glycerol 3-phosphate + Triacylglycerol (18:1(11Z)/18:1(11Z)/18:1(9Z)) (rxn35054; gapfilling)
1,2-Diacyl-sn-glycerol (1,2-di-(11Z)-octadecenoyl, 18:1(11Z)/18:1(11Z)) + 1-(11Z)-octadecenoyl,2-(9Z)-octadecenoyl-sn-glycerol 3-phosphate <=> 1-octadec-11-enoyl-sn-glycerol 3-phosphate + Triacylglycerol (18:1(11Z)/18:1(11Z)/18:1(9Z)) (rxn35055; gapfilling)
1,2-Diacyl-sn-glycerol (1,2-di-(11Z)-octadecenoyl, 18:1(11Z)/18:1(11Z)) + 1,2-di-(9Z)-octadecenoyl-sn-glycerol 3-phosphate <=> 1-octadec-9-enoyl-sn-glycerol 3-phosphate + Triacylglycerol (18:1(11Z)/18:1(11Z)/18:1(9Z)) (rxn35056; gapfilling)
1,2-Diacyl-sn-glycerol (1-(11Z)-octadecenoyl,2-(9Z)-octadecenoyl, 18:1(11Z)/18:1(9Z)) + 1-(11Z)-octadecenoyl,2-hexadecanoyl-sn-glycerol 3-phosphate <=> 1-octadec-11-enoyl-sn-glycerol 3-phosphate + Triacylglycerol (18:1(11Z)/18:1(9Z)/16:0) (rxn35057; gapfilling)
1,2-Diacyl-sn-glycerol (1-(11Z)-octadecenoyl,2-(9Z)-octadecenoyl, 18:1(11Z)/18:1(9Z)) + 1-(9Z)-octadecenoyl,2-hexadecanoyl-sn-glycerol 3-phosphate <=> 1-octadec-9-enoyl-sn-glycerol 3-phosphate + Triacylglycerol (18:1(11Z)/18:1(9Z)/16:0) (rxn35058; gapfilling)
1,2-Diacyl-sn-glycerol (1-(11Z)-octadecenoyl,2-(9Z)-octadecenoyl, 18:1(11Z)/18:1(9Z)) + 1-hexadecanoyl,2-(11Z)-octadecenoyl-sn-glycerol 3-phosphate <=> 1-hexadecanoyl-sn-glycerol 3-phosphate + Triacylglycerol (18:1(11Z)/18:1(9Z)/18:1(11Z)) (rxn35059; gapfilling)
1,2-Diacyl-sn-glycerol (1-(11Z)-octadecenoyl,2-(9Z)-octadecenoyl, 18:1(11Z)/18:1(9Z)) + 1-(11Z)-octadecenoyl,2-(11Z)-octadecenoyl-sn-glycerol 3-phosphate <=> 1-octadec-11-enoyl-sn-glycerol 3-phosphate + Triacylglycerol (18:1(11Z)/18:1(9Z)/18:1(11Z)) (rxn35060; gapfilling)
1,2-Diacyl-sn-glycerol (1-(11Z)-octadecenoyl,2-(9Z)-octadecenoyl, 18:1(11Z)/18:1(9Z)) + 1-(9Z)-octadecenoyl,2-(11Z)-octadecenoyl-sn-glycerol 3-phosphate <=> 1-octadec-9-enoyl-sn-glycerol 3-phosphate + Triacylglycerol (18:1(11Z)/18:1(9Z)/18:1(11Z)) (rxn35061; gapfilling)
1-hexadecanoyl-sn-glycerol 3-phosphate + Triacylglycerol (18:1(11Z)/18:1(9Z)/18:1(9Z)) => 1-Hexadecanoyl-2-(9Z-octadecenoyl)-sn-glycero-3-phosphate + 1,2-Diacyl-sn-glycerol (1-(11Z)-octadecenoyl,2-(9Z)-octadecenoyl, 18:1(11Z)/18:1(9Z)) (rxn35062; gapfilling)
1,2-Diacyl-sn-glycerol (1-(11Z)-octadecenoyl,2-(9Z)-octadecenoyl, 18:1(11Z)/18:1(9Z)) + 1-octadecanoyl,2-(9Z)-octadecenoyl-sn-glycerol 3-phosphate => 1-octadecanoyl-sn-glycerol 3-phosphate + Triacylglycerol (18:1(11Z)/18:1(9Z)/18:1(9Z)) (rxn35063; gapfilling)
1,2-Diacyl-sn-glycerol (1-(11Z)-octadecenoyl,2-(9Z)-octadecenoyl, 18:1(11Z)/18:1(9Z)) + 1-(11Z)-octadecenoyl,2-(9Z)-octadecenoyl-sn-glycerol 3-phosphate <=> 1-octadec-11-enoyl-sn-glycerol 3-phosphate + Triacylglycerol (18:1(11Z)/18:1(9Z)/18:1(9Z)) (rxn35064; gapfilling)
1,2-Diacyl-sn-glycerol (1-(11Z)-octadecenoyl,2-(9Z)-octadecenoyl, 18:1(11Z)/18:1(9Z)) + 1,2-di-(9Z)-octadecenoyl-sn-glycerol 3-phosphate <=> 1-octadec-9-enoyl-sn-glycerol 3-phosphate + Triacylglycerol (18:1(11Z)/18:1(9Z)/18:1(9Z)) (rxn35065; gapfilling)
1,2-Diacyl-sn-glycerol (1-(9Z)-octadecenoyl,2-(11Z)-octadecenoyl, 18:1(9Z)/18:1(11Z)) + 1-(11Z)-octadecenoyl,2-hexadecanoyl-sn-glycerol 3-phosphate <=> 1-octadec-11-enoyl-sn-glycerol 3-phosphate + Triacylglycerol (18:1(9Z)/18:1(11Z)/16:0) (rxn35066; gapfilling)
1,2-Diacyl-sn-glycerol (1-(9Z)-octadecenoyl,2-(11Z)-octadecenoyl, 18:1(9Z)/18:1(11Z)) + 1-(9Z)-octadecenoyl,2-hexadecanoyl-sn-glycerol 3-phosphate <=> 1-octadec-9-enoyl-sn-glycerol 3-phosphate + Triacylglycerol (18:1(9Z)/18:1(11Z)/16:0) (rxn35067; gapfilling)
1,2-Diacyl-sn-glycerol (1-(9Z)-octadecenoyl,2-(11Z)-octadecenoyl, 18:1(9Z)/18:1(11Z)) + 1-hexadecanoyl,2-(11Z)-octadecenoyl-sn-glycerol 3-phosphate <=> 1-hexadecanoyl-sn-glycerol 3-phosphate + Triacylglycerol (18:1(9Z)/18:1(11Z)/18:1(11Z)) (rxn35068; gapfilling)
1,2-Diacyl-sn-glycerol (1-(9Z)-octadecenoyl,2-(11Z)-octadecenoyl, 18:1(9Z)/18:1(11Z)) + 1-(11Z)-octadecenoyl,2-(11Z)-octadecenoyl-sn-glycerol 3-phosphate <=> 1-octadec-11-enoyl-sn-glycerol 3-phosphate + Triacylglycerol (18:1(9Z)/18:1(11Z)/18:1(11Z)) (rxn35069; gapfilling)
1,2-Diacyl-sn-glycerol (1-(9Z)-octadecenoyl,2-(11Z)-octadecenoyl, 18:1(9Z)/18:1(11Z)) + 1-(9Z)-octadecenoyl,2-(11Z)-octadecenoyl-sn-glycerol 3-phosphate <=> 1-octadec-9-enoyl-sn-glycerol 3-phosphate + Triacylglycerol (18:1(9Z)/18:1(11Z)/18:1(11Z)) (rxn35070; gapfilling)
1-hexadecanoyl-sn-glycerol 3-phosphate + Triacylglycerol (18:1(9Z)/18:1(11Z)/18:1(9Z)) => 1-Hexadecanoyl-2-(9Z-octadecenoyl)-sn-glycero-3-phosphate + 1,2-Diacyl-sn-glycerol (1-(9Z)-octadecenoyl,2-(11Z)-octadecenoyl, 18:1(9Z)/18:1(11Z)) (rxn35071; gapfilling)
1,2-Diacyl-sn-glycerol (1-(9Z)-octadecenoyl,2-(11Z)-octadecenoyl, 18:1(9Z)/18:1(11Z)) + 1-octadecanoyl,2-(9Z)-octadecenoyl-sn-glycerol 3-phosphate => 1-octadecanoyl-sn-glycerol 3-phosphate + Triacylglycerol (18:1(9Z)/18:1(11Z)/18:1(9Z)) (rxn35072; gapfilling)
1,2-Diacyl-sn-glycerol (1-(9Z)-octadecenoyl,2-(11Z)-octadecenoyl, 18:1(9Z)/18:1(11Z)) + 1-(11Z)-octadecenoyl,2-(9Z)-octadecenoyl-sn-glycerol 3-phosphate <=> 1-octadec-11-enoyl-sn-glycerol 3-phosphate + Triacylglycerol (18:1(9Z)/18:1(11Z)/18:1(9Z)) (rxn35073; gapfilling)
1,2-Diacyl-sn-glycerol (1-(9Z)-octadecenoyl,2-(11Z)-octadecenoyl, 18:1(9Z)/18:1(11Z)) + 1,2-di-(9Z)-octadecenoyl-sn-glycerol 3-phosphate <=> 1-octadec-9-enoyl-sn-glycerol 3-phosphate + Triacylglycerol (18:1(9Z)/18:1(11Z)/18:1(9Z)) (rxn35074; gapfilling)
1,2-Diacyl-sn-glycerol (1,2-di-(9Z)-octadecenoyl, 18:1(9Z)/18:1(9Z)) + 1-(11Z)-octadecenoyl,2-hexadecanoyl-sn-glycerol 3-phosphate <=> 1-octadec-11-enoyl-sn-glycerol 3-phosphate + Triacylglycerol (18:1(9Z)/18:1(9Z)/16:0) (rxn35075; gapfilling)
1,2-Diacyl-sn-glycerol (1,2-di-(9Z)-octadecenoyl, 18:1(9Z)/18:1(9Z)) + 1-(9Z)-octadecenoyl,2-hexadecanoyl-sn-glycerol 3-phosphate <=> 1-octadec-9-enoyl-sn-glycerol 3-phosphate + Triacylglycerol (18:1(9Z)/18:1(9Z)/16:0) (rxn35076; gapfilling)
1,2-Diacyl-sn-glycerol (1,2-di-(9Z)-octadecenoyl, 18:1(9Z)/18:1(9Z)) + 1-hexadecanoyl,2-(11Z)-octadecenoyl-sn-glycerol 3-phosphate <=> 1-hexadecanoyl-sn-glycerol 3-phosphate + Triacylglycerol (18:1(9Z)/18:1(9Z)/18:1(11Z)) (rxn35077; gapfilling)
1,2-Diacyl-sn-glycerol (1,2-di-(9Z)-octadecenoyl, 18:1(9Z)/18:1(9Z)) + 1-(11Z)-octadecenoyl,2-(11Z)-octadecenoyl-sn-glycerol 3-phosphate <=> 1-octadec-11-enoyl-sn-glycerol 3-phosphate + Triacylglycerol (18:1(9Z)/18:1(9Z)/18:1(11Z)) (rxn35078; gapfilling)
1,2-Diacyl-sn-glycerol (1,2-di-(9Z)-octadecenoyl, 18:1(9Z)/18:1(9Z)) + 1-(9Z)-octadecenoyl,2-(11Z)-octadecenoyl-sn-glycerol 3-phosphate <=> 1-octadec-9-enoyl-sn-glycerol 3-phosphate + Triacylglycerol (18:1(9Z)/18:1(9Z)/18:1(11Z)) (rxn35079; gapfilling)
1-hexadecanoyl-sn-glycerol 3-phosphate + Triacylglycerol (18:1(9Z)/18:1(9Z)/18:1(9Z)) => 1-Hexadecanoyl-2-(9Z-octadecenoyl)-sn-glycero-3-phosphate + 1,2-Diacyl-sn-glycerol (1,2-di-(9Z)-octadecenoyl, 18:1(9Z)/18:1(9Z)) (rxn35080; gapfilling)
1,2-Diacyl-sn-glycerol (1,2-di-(9Z)-octadecenoyl, 18:1(9Z)/18:1(9Z)) + 1-octadecanoyl,2-(9Z)-octadecenoyl-sn-glycerol 3-phosphate => 1-octadecanoyl-sn-glycerol 3-phosphate + Triacylglycerol (18:1(9Z)/18:1(9Z)/18:1(9Z)) (rxn35081; gapfilling)
1,2-Diacyl-sn-glycerol (1,2-di-(9Z)-octadecenoyl, 18:1(9Z)/18:1(9Z)) + 1-(11Z)-octadecenoyl,2-(9Z)-octadecenoyl-sn-glycerol 3-phosphate <=> 1-octadec-11-enoyl-sn-glycerol 3-phosphate + Triacylglycerol (18:1(9Z)/18:1(9Z)/18:1(9Z)) (rxn35082; gapfilling)
1,2-Diacyl-sn-glycerol (1,2-di-(9Z)-octadecenoyl, 18:1(9Z)/18:1(9Z)) + 1,2-di-(9Z)-octadecenoyl-sn-glycerol 3-phosphate <=> 1-octadec-9-enoyl-sn-glycerol 3-phosphate + Triacylglycerol (18:1(9Z)/18:1(9Z)/18:1(9Z)) (rxn35083; gapfilling)
4 NADPH + O2 + Oxidizedferredoxin + Sulfoquinovosyldiacylglycerol (1-(9Z,12Z)-octadecadienoyl,2-hexadecanoyl, 18:2(9Z,12Z)/16:0) => 2 H2O + 4 NADP + Reducedferredoxin + Sulfoquinovosyldiacylglycerol (1-(9Z,12Z,15Z)-octadecatrienoyl,2-hexadecanoyl, 18:3(9Z,12Z,15Z)/16:0) (rxn35091; gapfilling)
4 NADPH + O2 + Oxidizedferredoxin + Sulfoquinovosyldiacylglycerol (1-(9Z)-octadecenoyl,2-hexadecanoyl, 18:1(9Z)/16:0) => 2 H2O + 4 NADP + Reducedferredoxin + Sulfoquinovosyldiacylglycerol (1-(9Z,12Z)-octadecadienoyl,2-hexadecanoyl, 18:2(9Z,12Z)/16:0) (rxn35092; gapfilling)
H2O + Triacylglycerol (16:0/18:1(11Z)/16:0) => H+ + Palmitate + 1,2-Diacyl-sn-glycerol (1-hexadecanoyl,2-(11Z)-octadecenoyl, 16:0/18:1(11Z)) (rxn35093; gapfilling)
H2O + Triacylglycerol (16:0/18:1(11Z)/18:0) => H+ + ocdca + 1,2-Diacyl-sn-glycerol (1-hexadecanoyl,2-(11Z)-octadecenoyl, 16:0/18:1(11Z)) (rxn35094; gapfilling)
H+ + octadecenoate + 1,2-Diacyl-sn-glycerol (1-hexadecanoyl,2-(11Z)-octadecenoyl, 16:0/18:1(11Z)) => H2O + Triacylglycerol (16:0/18:1(11Z)/18:1(11Z)) (rxn35095; gapfilling)
H+ + 1,2-Diacyl-sn-glycerol (1-hexadecanoyl,2-(11Z)-octadecenoyl, 16:0/18:1(11Z)) + octadecenoate (18:1(9Z)) => H2O + Triacylglycerol (16:0/18:1(11Z)/18:1(9Z)) (rxn35096; gapfilling)
H2O + Triacylglycerol (16:0/18:1(9Z)/16:0) => H+ + Palmitate + 1,2-Diacyl-sn-glycerol (1-hexadecanoyl,2-(9Z)-octadecenoyl, 16:0/18:1(9Z)) (rxn35099; gapfilling)
H2O + Triacylglycerol (16:0/18:1(9Z)/18:0) => H+ + ocdca + 1,2-Diacyl-sn-glycerol (1-hexadecanoyl,2-(9Z)-octadecenoyl, 16:0/18:1(9Z)) (rxn35100; gapfilling)
H+ + octadecenoate + 1,2-Diacyl-sn-glycerol (1-hexadecanoyl,2-(9Z)-octadecenoyl, 16:0/18:1(9Z)) => H2O + Triacylglycerol (16:0/18:1(9Z)/18:1(11Z)) (rxn35101; gapfilling)
H+ + 1,2-Diacyl-sn-glycerol (1-hexadecanoyl,2-(9Z)-octadecenoyl, 16:0/18:1(9Z)) + octadecenoate (18:1(9Z)) => H2O + Triacylglycerol (16:0/18:1(9Z)/18:1(9Z)) (rxn35102; gapfilling)
H2O + Triacylglycerol (18:0/18:1(9Z)/16:0) => H+ + Palmitate + 1,2-Diacyl-sn-glycerol (1-octadecanoyl,2-(9Z)-octadecenoyl, 18:0/18:1(9Z)) (rxn35105; gapfilling)
H2O + Triacylglycerol (18:0/18:1(9Z)/18:0) => H+ + ocdca + 1,2-Diacyl-sn-glycerol (1-octadecanoyl,2-(9Z)-octadecenoyl, 18:0/18:1(9Z)) (rxn35106; gapfilling)
H+ + octadecenoate + 1,2-Diacyl-sn-glycerol (1-octadecanoyl,2-(9Z)-octadecenoyl, 18:0/18:1(9Z)) => H2O + Triacylglycerol (18:0/18:1(9Z)/18:1(11Z)) (rxn35107; gapfilling)
H+ + 1,2-Diacyl-sn-glycerol (1-octadecanoyl,2-(9Z)-octadecenoyl, 18:0/18:1(9Z)) + octadecenoate (18:1(9Z)) => H2O + Triacylglycerol (18:0/18:1(9Z)/18:1(9Z)) (rxn35108; gapfilling)
H2O + Triacylglycerol (18:1(11Z)/18:1(11Z)/16:0) => H+ + Palmitate + 1,2-Diacyl-sn-glycerol (1,2-di-(11Z)-octadecenoyl, 18:1(11Z)/18:1(11Z)) (rxn35111; gapfilling)

These steps belong to the pathway Other reactions. (part 34 of 37)